MNXR166444: reaction in the MetaNetX namespace

Reaction: H(+) (MNXM1) + benzil (MNXM2349) + NADPH (MNXM738702) = benzoin (MNXM2102) + NADP(+) (MNXM5)
Mass and charge balanced.
Compounds:
- H(+) (MNXM1; mnx:PROTON), H, charge 1, SMILES [H+]
- benzil (MNXM2349; chebi:51507), C14H10O2, charge 0, SMILES O=C(C(=O)C1=CC=CC=C1)C1=CC=CC=C1
- NADPH (MNXM738702; chebi:57783), C21H26N7O17P3, charge -4, SMILES NC(=O)C1=CN([C@@H]2O[C@H](COP(=O)([O-])OP(=O)([O-])OC[C@H]3O[C@@H](N4C=NC5=C4N=CN=C5N)[C@H](OP(=O)([O-])[O-])[C@@H]3O)[C@@H](O)[C@H]2O)C=CC1
- benzoin (MNXM2102; chebi:17682), C14H12O2, charge 0, SMILES O=C(C1=CC=CC=C1)C(O)C1=CC=CC=C1
- NADP(+) (MNXM5; chebi:58349), C21H25N7O17P3, charge -3, SMILES NC(=O)C1=CC=C[N+]([C@@H]2O[C@H](COP(=O)([O-])OP(=O)([O-])OC[C@H]3O[C@@H](N4C=NC5=C4N=CN=C5N)[C@H](OP(=O)([O-])[O-])[C@@H]3O)[C@@H](O)[C@H]2O)=C1

The same reaction in each source database:
- Rhea 25960: benzoin + NADP(+) = benzil + NADPH + H(+)
